Organism: Homo sapiens

Regulation collected from pathway and interaction resources:
- ESR1 (Estrogen receptor) regulates transcription of [this gene product] [HTRIdb; PMID 18414489]
- STAT6 (Signal transducer and activator of transcription 6) regulates transcription of [this gene product] [PAZAR; PMID 21828071]
- Transcription factors without a cited paper, each represses transcription of [this gene product]: MAX [JASPAR, ORegAnno, DoRothEA confidence A]
- Binding partners, no direction known: NPRL2 [BioGRID, HINT, IntAct; PMID 19521502, 28199315, 29590090, 33961781, 35338845, 37453417]

Intercellular roles and location: intracellular

Target: NPRL3
Identifier: Q12980
Protein name: GATOR1 complex protein NPRL3